MNXR188289: Inositol-tetrakisphosphate 1-kinase

Reaction: 1D-myo-inositol 1,3,4-trisphosphate + ATP = 1D-myo-inositol 1,3,4,5-tetrakisphosphate + H(+) + ADP
Mass and charge balanced.
Compounds:
- 1D-myo-inositol 1,3,4-trisphosphate (MNXM1103586; chebi:58414), C6H9O15P3, charge -6, SMILES O=P([O-])([O-])O[C@H]1[C@H](O)[C@@H](O)[C@H](OP(=O)([O-])[O-])[C@@H](OP(=O)([O-])[O-])[C@H]1O
- ATP (MNXM3; chebi:30616), C10H12N5O13P3, charge -4, SMILES NC1=NC=NC2=C1N=CN2[C@@H]1O[C@H](COP(=O)([O-])OP(=O)([O-])OP(=O)([O-])[O-])[C@@H](O)[C@H]1O
- 1D-myo-inositol 1,3,4,5-tetrakisphosphate (MNXM1363876; chebi:57895), C6H8O18P4, charge -8, SMILES O=P([O-])([O-])O[C@H]1[C@H](O)[C@@H](OP(=O)([O-])[O-])[C@H](OP(=O)([O-])[O-])[C@@H](OP(=O)([O-])[O-])[C@H]1O
- H(+) (MNXM1; mnx:PROTON), H, charge 1, SMILES [H+]
- ADP (MNXM40333; chebi:456216), C10H12N5O10P2, charge -3, SMILES NC1=NC=NC2=C1N=CN2[C@@H]1O[C@H](COP(=O)([O-])OP(=O)([O-])[O-])[C@@H](O)[C@H]1O
EC numbers: 2.7.1.134 (inositol-tetrakisphosphate 1-kinase); 2.7.1.159 (inositol-1,3,4-trisphosphate 5/6-kinase)

The same reaction in each source database:
- BiGG ITKPK (Inositol-tetrakisphosphate 1-kinase): ADP C10H12N5O10P2 + H+ + 1D myo Inositol 1 3 4 5 tetrakisphosphate C6H8O18P4 = ATP C10H12N5O13P3 + 1D-myo-Inositol 1,3,4-trisphosphate
- KEGG R03428 (ATP:1D-myo-inositol-1,3,4-trisphosphate 5-phosphotransferase): ATP + 1D-myo-Inositol 1,3,4-trisphosphate <=> ADP + 1D-myo-Inositol 1,3,4,5-tetrakisphosphate
- MetaCyc 2.7.1.139-RXN: D-myo-inositol (1,3,4)-trisphosphate + ATP <=> H+ + D-myo-inositol (1,3,4,5)-tetrakisphosphate + ADP
- Rhea 13253: 1D-myo-inositol 1,3,4-trisphosphate + ATP = 1D-myo-inositol 1,3,4,5-tetrakisphosphate + ADP + H(+)
- SABIO-RK 3225: ATP + 1D-myo-Inositol 1,3,4-trisphosphate = ADP + 1D-myo-Inositol 1,3,4,5-tetrakisphosphate
- ModelSEED rxn02456 (ATP:1D-myo-inositol-1,3,4-trisphosphate 5-phosphotransferase; 1D-myo-inositol-trisphosphate 5-kinase; ATP:1D-myo-inositol 1,3,4-trisphosphate 5-phosphotransferase; Ins(1,3,4)P3 5/6-kinase; R03428; inositol trisphosphate 5/6-kinase; inositol-1,3,4-trisphosphate 5/6-kinase): ATP + Inositol 1,3,4-trisphosphate = ADP + H+ + Inositol 1,3,4,5-tetrakisphosphate
- ModelSEED rxn33617 (1D-myo-inositol-trisphosphate 5-kinase; ATP:1D-myo-inositol 1,3,4-trisphosphate 5-phosphotransferase; ATP:1D-myo-inositol-1,3,4-trisphosphate 5-phosphotransferase; Ins(1,3,4)P3 5/6-kinase; inositol trisphosphate 5/6-kinase; inositol-1,3,4-trisphosphate 5/6-kinase; rxn60_p): ATP + Inositol 1,3,4-trisphosphate = ADP + H+ + Inositol 1,3,4,5-tetrakisphosphate
- VMH HMR_6566: ATP + 1D-myo-inositol 1,3,4-trisphosphate(6-) => h + ADP + 1D-myo-inositol 1,3,4,5-tetrakisphosphate(8-)
